Pathway: protein ubiquitination
Organism: Medicago sativa (Alfalfa)

Class: Protein modification

Member: Ubiquitin-conjugating enzyme E2 2, gene UBC2, UniProt P35130, EC 2.3.2.23
  S-ubiquitinyl-[E1 ubiquitin-activating enzyme]-L-cysteine + [E2 ubiquitin-conjugating enzyme]-L-cysteine = [E1 ubiquitin-activating enzyme]-L-cysteine + S-ubiquitinyl-[E2 ubiquitin-conjugating enzyme]-L-cysteine.
  Evidence for the pathway: by sequence model
